E2F transcription repressors
Signalling relations curated in SPIKE. Organism: Homo sapiens.
P?tzer BM. E2F1 death pathways as targets for cancer therapy. J Cell Mol Med. 2007 Mar-Apr;11(2):239-51.

- Family with members: E2F4, E2F5, E2F6, E2F7